gibberellin 13-hydroxylase (3-hydroxy-3-methylglutaryl-CoA transporter, ?, UniProt Z0Z000)

Organism: not recorded

Function:
3-hydroxy-3-methylglutaryl-CoA transporter is a predicted transporter localized to the mitochondria inner membrane that is theorized to import 3-hydroxy-3-methylglutaryl-CoA into the mitochondrial matrix from the cytosol.

Reactions catalysed:
Gibberellin A12 + Oxoglutaric acid + Oxygen => Gibberellin A53 + Succinic acid + Carbon dioxide